# Thiobencarb
KEGG compound C14428
Also called: Benthiocarb; S-4-Chlorobenzyl diethylthiocarbamate

Properties:
Formula: C12H16ClNOS
Exact mass: 257.0641
Mol weight: 257.78

Classification:
Pesticides > Pesticides > Herbicides > Thiocarbamate herbicides

Cross-references:
CAS: 28249-77-6
PubChem: 17395428
ChEBI: 35011
NIKKAJI: J3.483E
